Complex: RB1-E2F1 complex
Species: Homo sapiens
Database: CORUM
Description: The phosphorylation of pRB at Ser612 is induced by ATM-Chk1/2 kinase after DNA damage, leading to enhancement of the formation of a complex between pRB and E2F-1. It is proposed, that in asynchronously growing cells, pRB exists in a predominantly phosphorylated state, which is dissociated from E2F, allowing E2F-dependent transcription. DNA damage induces dephosphorylation of pRB at Cdk phosphorylation sites, leading to the complex pRB-E2F-1 being formed. DNA damage also activates ATM kinase and transduces signals to the checkpoint kinases Chk1 and Chk2. Activated Chk1 and Chk2 phosphorylate Ser612 of pRB and this phosphorylation enhances the formation of a complex between pRB and E2F-1, leading to repression of the transcriptional activity of E2F-1. Consequently, pRB-dependent cell cycle arrest and repression of apoptosis occur.
Functions: nucleus; regulation of DNA-templated transcription; DNA damage response; regulation of cell cycle
Cell line: MCF7 cells
Purification: coimmunoprecipitation
Reference: PMID 17380128

Subunits (2):
- E2F1 (E2F transcription factor 1): Transcription factor E2F1
- RB1 (RB transcriptional corepressor 1): Retinoblastoma-associated protein
